Mmab (MGI:MGI:1924947)
GO-CAM causal activity model. Organism: Mus musculus.

Annotated activities:
- Mmab has corrinoid adenosyltransferase activity [sequence orthology: PMID 12514191]
- Mmab acts causally upstream of or within cobalamin metabolic process [curator inference: PMID 12514191]
Other statements:
- Mmab (located in mitochondrion) [high throughput direct assay: PMID 18614015]